APETx1, Anthopleura elegantissima
Rattus norvegicus, Comparative Toxicogenomics Database, MeSH C475726

APETx1, Anthopleura elegantissima results in decreased activity of protein:
- Scn10a, Scn2a, Scn3a, Scn4a (PMID 22972919)

APETx1, Anthopleura elegantissima analog results in decreased activity of protein:
- Scn2a, Scn3a, Scn4a (PMID 22972919)

APETx1, Anthopleura elegantissima affects the activity of protein:
- Kcnh2 (PMID 22972919)

Interactions in context:
- APETx1, Anthopleura elegantissima promotes the reaction [huwentoxin IV, Selenocosmia huwena results in decreased activity of SCN2A protein] (PMID 22972919)
